Transport systems of one family in the Transporter Classification Database (Auxiliary transport proteins).

The lipoprotein chaperone and pilotin, PulS Gram-negative bacteria PulS of Klebsiella pneumoniae
Protein: pulS (P20440) - Pullulanase secretion protein PulS - Klebsiella pneumoniae - Cell outer membrane / Lipid-anchor
PMIDs: 2661532

The lipoprotein chaperone and pilotin, OutS Gram-negative bacteria OutS of Erwinia chrysanthemi
Protein: outS (Q01567) - Pilotin OutS - Dickeya dadantii (strain 3937) (Erwinia chrysanthemi (strain 3937)) - Cell outer membrane / Lipid-anchor
Structures: 3UTK, 4K0U
PMIDs: 1453958

PulS/OutS family protein, YacC
Example: YacC of E. coli (P0AA95) [Bacteria]
Protein: yacC (P0AA95) - Uncharacterized protein YacC - Escherichia coli (strain K12) - 1 TMS
PMIDs: 2666401, 8202364, 9278503, 16738553

Together, these records describe The Secretin Auxiliary Lipoprotein (SAL) Family (TC 8.A.2).